Organism: Prochlorococcus marinus (strain MIT 9312)

Sub-pathway: N-acetyl-alpha-D-glucosamine 1-phosphate from alpha-D-glucosamine 6-phosphate (route II)
Step 2 of 2: Bifunctional protein GlmU, gene glmU (PMT9312_0611), UniProt Q31BS3, EC 2.7.7.23, 2.3.1.157
  alpha-D-glucosamine 1-phosphate + acetyl-CoA = N-acetyl-alpha-D-glucosamine 1-phosphate + CoA + H(+) [RHEA:13725]
  N-acetyl-alpha-D-glucosamine 1-phosphate + UTP + H(+) = UDP-N-acetyl-alpha-D-glucosamine + diphosphate [RHEA:13509]
  Cofactors: Mg(2+)
  Location: Cytoplasm
  Evidence for the pathway: by sequence model

Sub-pathway: UDP-N-acetyl-alpha-D-glucosamine from N-acetyl-alpha-D-glucosamine 1-phosphate
Step 1 of 1: Bifunctional protein GlmU, gene glmU (PMT9312_0611), UniProt Q31BS3, EC 2.7.7.23, 2.3.1.157
  alpha-D-glucosamine 1-phosphate + acetyl-CoA = N-acetyl-alpha-D-glucosamine 1-phosphate + CoA + H(+) [RHEA:13725]
  N-acetyl-alpha-D-glucosamine 1-phosphate + UTP + H(+) = UDP-N-acetyl-alpha-D-glucosamine + diphosphate [RHEA:13509]
  Cofactors: Mg(2+)
  Location: Cytoplasm
  Evidence for the pathway: by sequence model

Pathway: UDP-N-acetyl-alpha-D-glucosamine biosynthesis (nucleotide-sugar biosynthesis) in Prochlorococcus marinus (strain MIT 9312).
